MetJ regulon
Vibrio shilonii AK1, RegPrecise 3

Biological process: Methionine metabolism; Methionine biosynthesis
Effector: S-adenosylmethionine
Regulator family: MetJ
Regulator locus tag: VSAK1_09478
Regulog: MetJ - Vibrionales
Regulator type: Transcription factor
Regulation mode: repressor
Size: 15 genes in 12 operons
Method: comparative genomics reconstruction; positions are relative to the first gene's start codon

Regulated operons:
Operon metA
  Sites: AGATGTAT-(0)-AGACGTCC at -48 (score 7.4); AGACGTCC-(0)-AGATGACC at -40 (score 5.9)
  metA (VSAK1_06879): Homoserine O-succinyltransferase (EC 2.3.1.46)
Operon btuB
  Site: ATATGGCT-(0)-GGATATCT at -321 (score 4.8)
  btuB (VSAK1_13281): TonB-dependent outer membrane transporter for vitamin B12
Operon metB-metL
  Sites: AGACATAT-(0)-AGACGTCT at -180 (score 8.1); AGACGTCT-(0)-AGAAGTGT at -172 (score 7.4); AGAAGTGT-(0)-TGACGTCT at -164 (score 6.6)
  metB (VSAK1_09473): Cystathionine gamma-synthase (EC 2.5.1.48)
  metL (VSAK1_09468): Aspartokinase (EC 2.7.2.4) / Homoserine dehydrogenase (EC 1.1.1.3)
Operon metK
  Site: AGACGTCT-(0)-AGATGTAG at -92 (score 7.2)
  metK (VSAK1_07864): S-adenosylmethionine synthetase (EC 2.5.1.6)
Operon metN-metI-metQ
  Sites: TGCCGTTT-(0)-AGACGTCT at -123 (score 6.8); AGACGTCT-(0)-AGACGTAA at -115 (score 7.1); AGACGTAA-(0)-AAATATCT at -107 (score 6.1)
  metN (VSAK1_10548): Methionine ABC transporter ATP-binding protein
  metI (VSAK1_10553): Methionine ABC transporter permease protein
  metQ (VSAK1_10558): Methionine ABC transporter substrate-binding protein
Operon metH
  Sites: AGATTTTT-(0)-AGACGTCT at -73 (score 6.9); AGACGTCT-(0)-AGATTTCT at -65 (score 7.8)
  metH (VSAK1_04630): 5-methyltetrahydrofolate--homocysteine methyltransferase (EC 2.1.1.13)
Operon metJ
  Sites: AGACGTCA-(0)-ACACTTCT at -111 (score 6); ACACTTCT-(0)-AGACGTCT at -103 (score 6.9); AGACGTCT-(0)-ATATGTCT at -95 (score 7.7)
  metJ (VSAK1_09478): S-adenosylmethionine-responsive transcriptional repressor MetJ
Operon metT
  Sites: GGACATTT-(0)-GGACGTCT at -83 (score 6.9); GGACGTCT-(0)-AGACGTTG at -75 (score 7.1); AGACGTTG-(0)-ACATGTCT at -67 (score 5.9)
  metT (VSAK1_25825): Methionine transporter MetT, NhaC antiporter family
Operon csd
  Site: GTACATCA-(0)-AGATGGAT at -247 (score 5)
  csd (VSAK1_06235): Cysteine desulfurase (EC 2.8.1.7)
Operon metR
  Sites: AGCAGTCT-(0)-GGATGGCT at -178 (score 6.6); GGACGTCT-(0)-AGATGTTT at -73 (score 7.5)
  metR (VSAK1_00947): Homocysteine-responsive transcriptional regulator of methionine metabolism, LysR family
Operon metE
  Sites: GGATGTGT-(0)-AAACATCT at -148 (score 5.6); AAACATCT-(0)-AGACGTCC at -140 (score 6.9); AGCCATCC-(0)-AGACTGCT at -35 (score 6.2)
  metE (VSAK1_00952): 5-methyltetrahydropteroyltriglutamate--homocysteine methyltransferase (EC 2.1.1.14)
Operon metF
  Sites: AGACATAT-(0)-AGACGTCT at -106 (score 7.7); AGACGTCT-(0)-AAACGTCA at -98 (score 7.2)
  metF (VSAK1_09463): 5,10-methylenetetrahydrofolate reductase (EC 1.5.1.20)
